MNXR151476: 2-hydroxy-6-oxo-6-(2-hydroxyphenoxy)-hexa-2,4-dienoate benzoylhydrolase

Reaction: H(+) (MNXM1) + (2E,4Z)-2-hydroxyhexa-2,4-dienedioate (MNXM730246) + catechol (MNXM731896) = 2-hydroxy-6-(2-hydroxyphenoxy)-6-oxo-cis,cis-hexa-2,4-dienoate (MNXM3463) + H2O (WATER)
Mass and charge balanced.
EC numbers: 3.7.1.-; 3.7.1.8 (2,6-dioxo-6-phenylhexa-3-enoate hydrolase)

The same reaction in each source database:
- KEGG R05361: 2-Hydroxy-6-oxo-6-(2-hydroxyphenoxy)-hexa-2,4-dienoate + H2O <=> 2-Hydroxymuconate + Catechol
- ModelSEED rxn03662 (2-hydroxy-6-oxo-6-(2-hydroxyphenoxy)-hexa-2,4-dienoate benzoylhydrolase; 2-Hydroxy-6-oxo-6-(2-hydroxyphenoxy)-hexa-2,4-dienoate; R05361; benzoylhydrolase): H2O + 2-Hydroxy-6-oxo-6-(2-hydroxyphenoxy)-hexa-2,4-dienoate = H+ + Catechol + 2-Hydroxymuconate
